Pathway figure: Articles of Significant Interest in This Issue
Paper: Articles of Significant Interest in This Issue. J Virol. 2020 Mar;94(6):e00070-20. PMC7158709, F5
Candidate Homo sapiens genes, from OCR of the figure and alias matching: TRIM21, CD36

Caption: SFTSV NSs-TRIM21 interaction activates the Nrf2 antioxidant pathway to promote the viral life cycle.
